# (Gal)3 (GlcNAc)5 (LFuc)1 (Man)3 (Neu5Ac)3 (Asn)1
KEGG glycan G10889

[Properties]
* Mass: 3008.7 (Asn)
* Composition: (Gal)3 (GlcNAc)5 (LFuc)1 (Man)3 (Neu5Ac)3 (Asn)1

[Cross-references]
* CCSD
* GlyTouCan: G57955DP
* JCGGDB: JCGG-STR011799
